hsa-miR-7159-3p
Homo sapiens, miRTarBase

Content: experimentally tested microRNA to target interactions; genes are those of the organism named

Weak evidence from HITS-CLIP, PMID 19536157 (9):
EPGN, MAPK14, MCL1, MLLT1, MT1A, PPIP5K2, RPL37, RWDD2A, SPOPL

Weak evidence from HITS-CLIP, PMID 23313552 (6):
ERBIN, KRR1, LMNB1, RBMXL1, WDR59, ZNF267

Weak evidence from HITS-CLIP, PMID 23824327 (38):
PCK1 SLC35E4 CSRP1 GLIS3 POLR3A WT1 DHTKD1 GALNT1 GABRB1 ZNF701 SPINT3 CBX6 MAGEB4 TMEM78 GOSR1 PSMB5 TLL1 TRAPPC13 TRPC3 THG1L KIAA0319 VMP1 VPS8 KIAA0930 STK40
FCHSD2 TRIB2 CERS6 SRSF7 ASB16 GABRG2 PLRG1 HYPK ZKSCAN2 PDHB CTNNBL1 SOX17 SIX1

Weak evidence from HITS-CLIP, PMID 27418678 (3):
CDC42EP3 DDX46 ZNF268

Weak evidence from PAR-CLIP, PMID 20371350 (7):
TGOLN2 ABT1 ZNF772 SALL1 MIMS1 SET DSPP

Weak evidence from PAR-CLIP, PMID 21572407 (5):
KLHDC10, RACGAP1, SIKE1, TPRKB, ZCCHC9

Weak evidence from PAR-CLIP, PMID 22012620 (4):
- EEIG2 (EEIG family member 2)
- SEMA4F (ssemaphorin 4F)
- ZNF695 (zinc finger protein 695)
- ZNF76 (zinc finger protein 76)

Weak evidence from PAR-CLIP, PMID 22100165 (1):
TIGD2

Weak evidence from PAR-CLIP, PMID 23446348 (1):
- HNRNPU (heterogeneous nuclear ribonucleoprotein U)

Weak evidence from PAR-CLIP, PMID 23592263 (4):
PDZD8, RNF217, SOD2, UGCG

Weak evidence from PAR-CLIP, PMID 24398324 (4):
- PLEKHF2 (pleckstrin homology and FYVE domain containing 2)
- CAMSAP2 (calmodulin regulated spectrin associated protein family member 2)
- KIF13A (kinesin family member 13A)
- PARD6B (par-6 family cell polarity regulator beta)

Weak evidence from PAR-CLIP, PMID 26701625 (2):
- MYO18A (myosin XVIIIA)
- TRIR (telomerase RNA component interacting RNase)

Weak evidence from PAR-CLIP, PMID 27292025 (2):
- ARL6IP1 (ARL6 interacting reticulophagy regulator 1)
- EEF1A1 (eukaryotic translation elongation factor 1 alpha 1)
